CGN (cingulin)
Signalling relations curated in SPIKE. Organism: Homo sapiens.

- Upstream: ATR regulates (effect not stated) CGN by phosphorylation. Stokes et al (Comb Lab) [Stokes 2007, PMID 18077418]
- Interacts with: YWHAG (Y2H) [PMID 15324660, 17145710, 17353931]; YWHAZ [PMID 15161933]; YWHAB (Y2H) [PMID 17145710, 17353931]; SFN [PMID 15778465]; TJP1 (Y2H) [PMID 17145710]